Candidate Homo sapiens genes, from OCR of the figure and alias matching: GNA14, GNAI3, GNA11, GNA15, GNAT1, GNAT2, GNAZ, GNAS, GNAT3, PLCB4, GNAI1, PLCB2, PLCB3, GNAQ, PLCB1, GNAL, GNAO1, PLCD1, PLCZ1, PLCD3, PLCD4, PLCE1, TRIM47, GNAI2, PLCG2, PLCG1

Caption: Overview of Gq/11-coupled GPCR signal detection by GCaMP sensors. Schematic diagram illustrating the canonical signaling pathway of Gq/11-coupled GPCRs. Heptahelical dimeric receptors bound by agonist can activate the Gq/11pathway to increase intracellular Ca2+. The signaling intermediaries facilitating Ca2+ elevations include generation of IP3 and DAG from PLC activation, gating of IP3 receptors embedded in the ER and release of intracellular Ca2+ stores. Free Ca2+ can then bind to GCaMP sensors in the cytoplasm, resulting in enhanced fluorescence. Abbreviations: N: amino-terminus C: carboxy-terminus; PLC: phospholipase C; DAG: diacylglycerol, IP3: inositol trisphosphate; ΔF: change in fluorescence.
Paper: Utilizing GCaMP transgenic mice to monitor endogenous Gq/11-coupled receptors. John G. Partridge. Front Pharmacol. 2015;6:42. PMC4353298, FIGURE 1
Pathway figure: Gq/11-coupled GPCR signal detection by GCaMP sensors
